acetate formation from acetyl-CoA (succinate) (MetaCyc pathway)

1 reaction in ModelSEED biochemistry, ordered through shared intermediates.

1. Acetyl-CoA + Succinate <=> Acetate + Succinyl-CoA
  RXN-8807.c, rxn25164; EC 2.8.3.18; dG'0 -1.5 +/- 1.5 kcal/mol (dGPredictor)

Classes: Pyruvate Fermentation to Acetate; Fermentation to Butanoate; Fermentation to Acetate; Fermentation of Pyruvate; Fermentation to Short-Chain Fatty Acids; ; Carboxylate Degradation; Generation of Precursor Metabolite and Energy; Degradation/Utilization/Assimilation

Contained in: pyruvate fermentation to acetate V; pyruvate fermentation to acetate VI; succinate fermentation to butanoate; anaerobic energy metabolism (invertebrates, mitochondrial); TCA cycle VII (acetate-producers); superpathway of anaerobic energy metabolism (invertebrates); TCA cycle